Allergens
Rattus norvegicus, Comparative Toxicogenomics Database, MeSH D000485

Allergens results in decreased expression of protein:
- Ifng, Il10, Il5 (PMID 17669578)

Allergens results in increased expression of protein:
- Il4 (PMID 17669578)

Interactions in context:
- bis(tri-n-butyltin)oxide inhibits the reaction [Allergens results in decreased expression of IL13 protein] (PMID 17669578)
- bis(tri-n-butyltin)oxide inhibits the reaction [Allergens results in increased expression of IL4 protein] (PMID 17669578)
- bis(tri-n-butyltin)oxide inhibits the reaction [Allergens results in increased expression of IL5 protein] (PMID 17669578)
- [Antigens, Bacterial co-treated with Allergens] results in increased expression of and results in increased activity of RHOA protein (PMID 18391481)
- [[Antigens, Bacterial co-treated with Allergens] results in increased expression of and results in increased activity of RHOA protein] which results in increased susceptibility to Acetylcholine (PMID 18391481)
- [Antigens, Bacterial co-treated with Allergens] results in increased expression of RHOA mRNA (PMID 18391481)
- Beclomethasone inhibits the reaction [[Antigens, Bacterial co-treated with Allergens] results in increased expression of and results in increased activity of RHOA protein] (PMID 18391481)
- Beclomethasone inhibits the reaction [[[Antigens, Bacterial co-treated with Allergens] results in increased expression of and results in increased activity of RHOA protein] which results in increased susceptibility to Acetylcholine] (PMID 18391481)
- Beclomethasone inhibits the reaction [[Antigens, Bacterial co-treated with Allergens] results in increased expression of RHOA mRNA] (PMID 18391481)
- Prednisolone inhibits the reaction [[Antigens, Bacterial co-treated with Allergens] results in increased expression of and results in increased activity of RHOA protein] (PMID 18391481)
- Prednisolone inhibits the reaction [[[Antigens, Bacterial co-treated with Allergens] results in increased expression of and results in increased activity of RHOA protein] which results in increased susceptibility to Acetylcholine] (PMID 18391481)
- Prednisolone inhibits the reaction [[Antigens, Bacterial co-treated with Allergens] results in increased expression of RHOA mRNA] (PMID 18391481)
